4-methoxydalbergione
Mus musculus, Comparative Toxicogenomics Database, MeSH C026198

Effects on cell and tissue processes:
- 4-methoxydalbergione promotes the reaction [INS protein results in increased establishment of protein localization to plasma membrane], in 3T3-L1 Cells (PMID 30591588)
- 4-methoxydalbergione promotes the reaction [[INS protein results in increased establishment of protein localization to plasma membrane] which affects the localization of SLC2A4 protein], in 3T3-L1 Cells (PMID 30591588)
